Smallbone2013 - Colon Crypt cycle - Version 3 (BioModels BIOMD0000000517)

Organism: Murinae
Publication: PMID 24354351
Annotated as: GO:0048863

Smallbone2013 - Colon Crypt cycle - Version 3
This model is described in the article:
A mathematical model of the colon crypt capturing compositional dynamic interactions between cell types
Kieran Smallbone, Bernard M. Corfe
Int J Exp Pathol. 2014 Feb;95(1):1-7.
Abstract:
Models of the development and early progression of colorectal cancer are based upon understanding the cycle of stem cell turnover, proliferation, differentiation and death. Existing crypt compartmental models feature a linear pathway of cell types, with little regulatory mechanism. Previous work has shown that there are perturbations in the enteroendocrine cell population of macroscopically normal crypts, a compartment not included in existing models. We show that existing models do not adequately recapitulate the dynamics of cell fate pathways in the crypt. We report the progressive development, iterative testing and fitting of a developed compartmental model with additional cell types, and which includes feedback mechanisms and cross-regulatory mechanisms between cell types. The fitting of the model to existing data sets suggests a need to invoke cross-talk between cell types as a feature of colon crypt cycle models.

Compartments: crypt (size 1) BTO:0000305

Species
- N0: initial 1.7159; CL:0000034
- N1: initial 26.8037; CL:0000034
- N2: initial 44.6168; CL:0000034
- N3: initial 1.53646

Reactions
1. N0 death: N0 => (nothing)
   modifiers: N3 (lowers the rate), N0
   rate = d0 * N0 * K0X / (N3 + K0X)
2. N0 differentiation to N1: N0 => N0 + N1
   rate = p01 * f0
3. N0 renewal: N0 => 2 N0
   rate = p00 * f0
4. N1 death: N1 => (nothing)
   modifiers: N3 (lowers the rate), N1
   rate = d1 * N1 * K1X / (N3 + K1X)
5. N1 differentiation: N1 => N1 + N2
   rate = p12 * f1
6. N1 renewal: N1 => 2 N1
   rate = p11 * f1
7. N2 death: N2 => (nothing)
   modifiers: N3 (lowers the rate), N2
   rate = d2 * N2 * K2X / (N3 + K2X)
8. N0 differentiation to N3: N0 => N0 + N3
   rate = p03 * f0
9. N3 death: N3 => (nothing)
   modifier: N3
   rate = d3 * N3

Rules and equations
- T = N0 + N1 + N2 + N3
- f0 = r0 * N0 * (1 - T / K)
- p00 = 1 - p01 - p03
- f1 = r1 * N1 * (1 - T / K)
- p11 = 1 - p12
- p03 = q03 * K03 / (N3 + K03)

Parameters
d0 = 0.02 per day; d1 = 0.54806 per day; d2 = 1.88868 per day; K (capacity) = 106.09 cell; r0 = 1.99862 per day; p01 = 0.631378; r1 = 10.5858 per day; p12 = 0.805046; q03 = 0.935149; K03 = 0.783657 cell; d3 = 0.167736 per day; K0X = 0.153646 cell
K1X = 15.3646 cell; K2X = 2.70406 cell